Candidate Homo sapiens genes, from OCR of the figure and alias matching: PCK1, FASN, TAM, SIRT4, CD36, RIPK3
Candidate Mus musculus genes, from OCR of the figure and alias matching: Pck1, Acc, Fasn, Sirt4, Cd36, Ripk3, fa

Caption: Fatty acid (FA) in the tumor microenvironment. The increase of FA exists in various tumor microenvironments. Tumor fibroblasts release a large of FA into the microenvironment, and some of the FA are absorbed by tumor cells for energy generation. Of course, tumor cells themselves also promote FA synthesis by increasing the activity of ACLY, ACC and FASN. Meanwhile, PCK1 induces FA synthesis through SREBP pathway, which is considered to be a specific way of tumor cells. FA produced by tumor cells can also be transported into the microenvironment and become part of the composition of exogenous FA. These exogenous FA are transported by CD36 receptors on the macrophages to activate FAO and promote M2-type polarization of macrophages. Macrophages themselves also adapt to this environment by down-regulation SIRT4 and RIPK3 and activating PPAR.
Paper: Immunometabolism in the tumor microenvironment and its related research progress. Ziheng Zhang, et al. Front Oncol. 2022;12:1024789. PMC9659971, F3
Pathway figure: Immunometabolism in the tumor microenvironment and its related research progress
